ERK-RSK signaling
KEGG network element N01601, Homo sapiens
Type: Reference

[Definition]
ERK -> RSK

[Steps]
(1) ERK (MAPK1, MAPK3) activates RSK (RPS6KA6, RPS6KA1, RPS6KA2, RPS6KA3).

[Genes]
  MAPK1; mitogen-activated protein kinase 1 (GeneID 5594)
  MAPK3; mitogen-activated protein kinase 3 (GeneID 5595)
  RPS6KA6; ribosomal protein S6 kinase A6 (GeneID 27330)
  RPS6KA1; ribosomal protein S6 kinase A1 (GeneID 6195)
  RPS6KA2; ribosomal protein S6 kinase A2 (GeneID 6196)
  RPS6KA3; ribosomal protein S6 kinase A3 (GeneID 6197)

[Network maps]
  MAPK signaling (nt06526)

[Pathways]
  MAPK signaling pathway (hsa04010)

[References]
  Casalvieri KA et al. Selective Targeting of RSK Isoforms in Cancer. Trends Cancer 3:302-312 (2017) doi:10.1016/j.trecan.2017.03.004
  Anjum R and Blenis J. The RSK family of kinases: emerging roles in cellular signalling. Nat Rev Mol Cell Biol 9:747-58 (2008) doi:10.1038/nrm2509
